(9Z)-hexadecenoate + H2O = 10-hydroxyhexadecanoate
Rhea reaction RHEA:75767

Participants:
- (9Z)-hexadecenoate [palmitoleate]: CHEBI:32372; formula C16H29O2, charge -1; SMILES CCCCCC/C=C\CCCCCCCC(=O)[O-]
- H2O [water]: CHEBI:15377; formula H2O, charge 0; SMILES O
- 10-hydroxyhexadecanoate [10-hydroxypalmitate]: CHEBI:194446; formula C16H31O3, charge -1; SMILES CCCCCCC(O)CCCCCCCCC(=O)[O-]
Reaction SMILES (left to right): CCCCCC/C=C\CCCCCCCC(=O)[O-].[H]O[H]>>CCCCCCC(O)CCCCCCCCC(=O)[O-]
Status: approved, chemically balanced.

Enzymes curated in Swiss-Prot (4 proteins, 4 organisms):
- Lactiplantibacillus plantarum (Lactobacillus plantarum): cla-hy, Linoleate hydratase (G9MAP1; physiological direction left-to-right; experimental; PMID:25476761)
- Lactobacillus acidophilus (strain ATCC 700396 / NCK56 / N2 / NCFM): LBA0649, Fatty acid double-bond hydratase (Q5FL96; physiological direction left-to-right; experimental; PMID:23519674)
- Macrococcoides caseolyticum (strain JCSC5402) (Macrococcus caseolyticus): MCCL_0076, Oleate hydratase (B9E972; physiological direction left-to-right; experimental; PMID:22203098)
- Streptococcus pyogenes serotype M49 (strain NZ131): sph, Oleate hydratase (B5XK69; physiological direction left-to-right; experimental; PMID:20145247)

Literature: PMID:25476761, PMID:20145247
